2-(4-isobutylphenyl)propionic acid 4-(diethoxyphosphoryloxy)butyl ester
Rattus norvegicus, Comparative Toxicogenomics Database, MeSH C559491

2-(4-isobutylphenyl)propionic acid 4-(diethoxyphosphoryloxy)butyl ester results in decreased expression of protein:
- Il10, Il1b, Il6 (PMID 21175575)
